ModelSEED biochemistry: EC 1.8.-

1 reactions.

unnamed reaction (rxn40079): Sulfate <=> Sulfite + 2 e-. EC 1.8.-.-; KEGG R10202; not balanced as written (MI:H:1/O:-1/R:2|CI:1)